Geranylgeranyl transferase type-2 subunit alpha (gene RABGGTA, UniProt Q92696, HMDBP11878, locus 14q11.2); also called Geranylgeranyl transferase type II subunit alpha, Rab geranyl-geranyltransferase subunit alpha, Rab geranylgeranyltransferase subunit alpha, Rab GG transferase alpha, Rab GGTase alpha

Organism: Homo sapiens
EC: 2.5.1.60
Specific function: Catalyzes the transfer of a geranyl-geranyl moiety from geranyl-geranyl pyrophosphate to both cysteines in Rab proteins with an -XXCC, -XCXC and -CCXX C-terminal, such as RAB1A, RAB3A and RAB5A respectively.

Reactions
Geranylgeranyl-PP+protein-cysteine = S-geranylgeranyl-protein + Pyrophosphate (experimental data)

Associated metabolites
Geranylgeranyl-PP; Pyrophosphate

Gene Ontology
Biological process: protein geranylgeranylation; visual perception; cellular protein modification process
Molecular function: Rab geranylgeranyltransferase activity; metal ion binding; zinc ion binding